MNXR185632: arachidonate 15-lipoxygenase

Reaction: lipoxin A4 = (15S)-hydroxy-(5Z,8Z,11Z,13E)-eicosatetraenoate + O2
Mass and charge balanced.
EC numbers: 1.13.11.33 (arachidonate 15-lipoxygenase)

The same reaction in each source database:
- MetaCyc RXN-23428: 15(S)-HETE + dioxygen => lipoxin A4
- ModelSEED rxn44262: O2 + 15(S)-HETE = LXA4
